Organism: Streptococcus gordonii (strain Challis / ATCC 35105 / BCRC 15272 / CH1 / DL1 / V288)

Member: Thymidylate synthase, gene thyA (SGO_1143), UniProt A8AXC2, EC 2.1.1.45
  dUMP + (6R)-5,10-methylene-5,6,7,8-tetrahydrofolate = 7,8-dihydrofolate + dTMP [RHEA:12104]
  Location: Cytoplasm
  Function: Catalyzes the reductive methylation of 2'-deoxyuridine-5'-monophosphate (dUMP) to 2'-deoxythymidine-5'-monophosphate (dTMP) while utilizing 5,10-methylenetetrahydrofolate (mTHF) as the methyl donor and reductant in the reaction, yielding dihydrofolate (DHF) as a by-product. This enzymatic reaction provides an intracellular de novo source of dTMP, an essential precursor for DNA biosynthesis.
  Evidence for the pathway: by sequence model

Pathway: dTTP biosynthesis (pyrimidine metabolism) in Streptococcus gordonii (strain Challis / ATCC 35105 / BCRC 15272 / CH1 / DL1 / V288).
